EC 2.1.1.247: [methyl-Co(III) methylamine-specific corrinoid protein]:coenzyme M methyltransferase

Other names: MT2-A
Class: Transferases (EC 2.-.-.-) > Transferring one-carbon groups (EC 2.1.-.-) > Methyltransferases (EC 2.1.1.-)
Reaction catalysed:
- methyl-Co(III)-[methylamine-specific corrinoid protein] + coenzyme M = Co(I)-[methylamine-specific corrinoid protein] + methyl-coenzyme M + H(+)
Rhea reactions: methyl-Co(III)-[methylamine-specific corrinoid protein] + coenzyme M = Co(I)-[methylamine-specific corrinoid protein] + methyl-coenzyme M + H(+) (RHEA:18773); methyl-Co(III)-[dimethylamine-specific corrinoid protein] + coenzyme M = Co(I)-[dimethylamine-specific corrinoid protein] + methyl-coenzyme M + H(+) (RHEA:45216); methyl-Co(III)-[trimethylamine-specific corrinoid protein] + coenzyme M = Co(I)-[trimethylamine-specific corrinoid protein] + methyl-coenzyme M + H(+) (RHEA:45220)
Comments:
- The enzyme, which is involved in methanogenesis from mono-, di-, and trimethylamine, catalyzes the transfer of a methyl group bound to the cobalt cofactor of several corrinoid proteins (mono-, di-, and trimethylamine-specific corrinoid proteins, cf. EC 2.1.1.248, EC 2.1.1.249 and EC 2.1.1.250) to coenzyme M, forming the substrate for EC 2.8.4.1, the enzyme that catalyzes the final step in methanogenesis.
Cofactors recorded on its proteins: Zn(2+) (3)
Pathways recorded on its proteins:
- One-carbon metabolism; methanogenesis from methylated amine (3)

Swiss-Prot proteins (3 in 3 organisms):
- Methanosarcina acetivorans (strain ATCC 35395 / DSM 2834 / JCM 12185 / C2A): mtbA (P58869)
- Methanosarcina barkeri: mtbA (O30640)
- Methanosarcina mazei (strain ATCC BAA-159 / DSM 3647 / Goe1 / Go1 / JCM 11833 / OCM 88) (Methanosarcina frisia): mtbA (P58984)
